Organism: Homo sapiens

Regulation collected from pathway and interaction resources:
- AR (Androgen receptor) regulates transcription of [this gene product] [HTRIdb; PMID 20610535]
- FOXP3 (Forkhead box protein P3) regulates transcription of [this gene product] [HTRIdb; PMID 20554955]
- SRF (Serum response factor) induces transcription of [this gene product] [ARACNe-GTEx, TRRUST, DoRothEA confidence A; PMID 16814806]
- Binding partners, no direction known: SFN [IntAct, SPIKE; PMID 15778465, 36931259]; YWHAG [DOMINO, HINT, HPRD, IntAct, SPIKE; PMID 15324660, 17353931, 30833792, 33961781, 36931259, 17145710]

Intercellular roles and location: intracellular

Target: SAMD4A
Identifier: Q9UPU9
Protein name: Protein Smaug homolog 1